Porphyrin and chlorophyll metabolism

150 reactions in ModelSEED biochemistry, ordered through shared intermediates.

1. NADH:cob(III)alamine oxidoreductase (rxn00072): NADH + 2 H+ + 2 Aquacobalamin => 2 H2O + NAD + 2 Vitamin B12r. EC 1.16.1.3
2. cob(I)alamin:NAD+ oxidoreductase (rxn00074): NAD + 2 Cbl <=> NADH + 2 Vitamin B12r. EC 1.16.1.4
3. cob(II)alamin:NADP+ oxidoreductase (rxn00080): NADPH + 2 H+ + 2 Aquacobalamin => 2 H2O + NADP + 2 Vitamin B12r. EC 1.16.1.5
4. succinyl-CoA:glycine C-succinyltransferase (decarboxylating) (rxn00599): Glycine + H+ + Succinyl-CoA <=> CoA + CO2 + 5-Aminolevulinate. EC 2.3.1.37
5. 5-aminolevulinate hydro-lyase (adding 5-aminolevulinate and cyclizing; porphobilinogen-forming) (rxn00029): 2 5-Aminolevulinate => 2 H2O + H+ + Porphobilinogen. EC 4.2.1.24
6. porphobilinogen:(4-[2-carboxyethyl]-3-[carboxymethyl]pyrrol-2-yl)methyltransferase (hydrolysing) (rxn00060): H2O + 4 Porphobilinogen => 4 NH3 + Hydroxymethylbilane. EC 2.5.1.61, 4.3.1.8
7. Hydroxymethylbilane hydro-lyase(cyclizing) (rxn02264): Hydroxymethylbilane <=> H2O + UroporphyrinogenIII. EC 4.2.1.75
8. S-adenosyl-L-methionine:uroporphyrin-III C-methyltransferase (rxn02287): 2 S-Adenosyl-L-methionine + UroporphyrinogenIII <=> 2 S-Adenosyl-homocysteine + H+ + Precorrin 2. EC 2.1.1.107
9. S-Adenosyl-L-methionine:uroporphyrin-III C-methyltransferase (rxn02774): NAD + Precorrin 2 <=> NADH + 2 H+ + Sirohydrochlorin. EC 1.3.1.76
10. sirohydrochlorin cobalt-lyase (rxn04045): Co2+ + Sirohydrochlorin <=> 2 H+ + Cobalt-precorrin 2. EC 4.99.1.3
11. S-adenosyl-L-methionine:cobalt-factor-II C20-methyltransferase (rxn14270): S-Adenosyl-L-methionine + Cobalt-precorrin 2 <=> S-Adenosyl-homocysteine + H+ + Cobalt-factor III. EC 2.1.1.151
12. cobalt-precorrin 3 dehydrogenase (rxn13973): 2 H+ + Cobalt-factor III <=> Cobalt-precorrin 3
13. ATP:cob(I)alamin Co-beta-adenosyltransferase (rxn01084): ATP + H+ + Cbl => Calomide + Triphosphate. EC 2.5.1.17
14. UDPglucuronate beta-D-glucuronosyltransferase(acceptor-unspecific) (rxn01721): 2 UDPglucuronate + Bilirubin <=> 2 UDP + Bilirubin-bisglucuronoside. EC 2.4.1.17
15. Bilirubin beta-diglucuronide glucuronosohydrolase (rxn14254): 2 H2O + Bilirubin-bisglucuronoside + 3 AH2 <=> 2 Glucuronate + D-Urobilinogen + 3 A. EC 1.-.-.-, 3.2.1.31
16. D-urobilinogen:oxygen oxidoreductase (rxn00051): O2 + 2 D-Urobilinogen => 2 H2O + 2 D-Urobilin
17. Bilirubin:NAD+ oxidoreductase (rxn01722): NAD + Bilirubin <=> NADH + H+ + Biliverdin. EC 1.3.1.24
18. (3Z)-phycocyanobilin:ferredoxin oxidoreductase (rxn06980): 4 H+ + Biliverdin + Reducedferredoxin <=> (3Z)-Phycocyanobilin + Oxidizedferredoxin. EC 1.3.7.5
19. R05040 (rxn06839): (3Z)-Phycocyanobilin + A <=> 2 H+ + (3Z)-Phytochromobilin + AH2
20. R04971 (rxn06826): UroporphyrinogenI + AH2 <=> 6 H+ + Uroporphyrin I + A
21. R03195 (rxn06339): UroporphyrinogenIII + A <=> 6 H+ + Uroporphyrin III + AH2
22. Bilirubin beta-diglucuronide glucuronosohydrolase (rxn15504): 2 H2O + Bilirubin-bisglucuronoside + 3 AH2 <=> D-Urobilinogen + 2 beta-D-Glucuronic acid + 3 A. EC 1.-.-.-
23. R06256 (rxn04150): 2 H+ + D-Urobilinogen <=> Urobilinogen. dG'0 -2.7 +/- 0.6 kcal/mol (eQuilibrator)
24. R06254 (rxn04148): O2 + 2 Urobilinogen => 2 H2O + 2 I-Urobilin
25. Bilirubin:NADP+ oxidoreductase (rxn01723): NADP + Bilirubin <=> NADPH + H+ + Biliverdin. EC 1.3.1.24
26. 15,16-dihydrobiliverdin:ferredoxin oxidoreductase (rxn06981): 2 H+ + Biliverdin + Reducedferredoxin <=> 15,16-Dihydrobiliverdin + Oxidizedferredoxin. EC 1.3.7.2
27. (3Z)-phycoerythrobilin:ferredoxin oxidoreductase (rxn06982): 2 H+ + 15,16-Dihydrobiliverdin + Reducedferredoxin <=> (3Z)-Phycoerythrobilin + Oxidizedferredoxin. EC 1.3.7.3
28. R04978 (rxn11640): (3Z)-Phycoerythrobilin => (3Z)-Phycocyanobilin. dG'0 -14.0 +/- 0.7 kcal/mol (eQuilibrator)
29. Bilirubin:oxygen oxidoreductase (rxn01724): O2 + 2 Bilirubin => 2 H2O + 2 Biliverdin. EC 1.3.3.5
30. S-Adenosyl-L-methionine:uroporphyrin-III C-methyltransferase (rxn02056): 2 H+ + Siroheme <=> Sirohydrochlorin + Fe+2. EC 4.99.1.4
31. Fe(II):oxygen oxidoreductase (rxn00056): O2 + 4 H+ + 4 Fe+2 <=> 2 H2O + 4 Fe+3. EC 1.16.3.1
32. NADPH:cyanocob(III)alamin oxidoreductase (cyanide-eliminating) (rxn02151): NADP + HCN + Cbl => NADPH + Dicopac. EC 1.16.1.6
33. R03951 (rxn02777): Factor F430 => Ni2+ + Precorrin 2
34. S-adenosyl-L-methionine:precorrin-4 C20-methyltransferase (rxn02775): S-Adenosyl-L-methionine + Precorrin 2 <=> S-Adenosyl-homocysteine + H+ + Precorrin 3A. EC 2.1.1.130
35. precorrin-3A,NADH:oxygen oxidoreductase (20-hydroxylating) (rxn03532): NADH + O2 + 2 H+ + Precorrin 3A <=> H2O + NAD + Precorrin 3B. EC 1.14.13.83
36. S-adenosyl-L-methionine:precorrin-3B C17-methyltransferase (rxn03513): S-Adenosyl-L-methionine + Precorrin 3B <=> S-Adenosyl-homocysteine + 2 H+ + Precorrin 4. EC 2.1.1.131
37. S-adenosyl-L-methionine:precorrin-4 C11 methyltransferase (rxn03514): S-Adenosyl-L-methionine + Precorrin 4 <=> S-Adenosyl-homocysteine + H+ + Precorrin 5. EC 2.1.1.133
38. R05219 (rxn03534): H2O + S-Adenosyl-L-methionine + Precorrin 5 <=> S-Adenosyl-homocysteine + Acetate + 2 H+ + Precorrin 6A. EC 2.1.1.152
39. Nicotinate-nucleotide:dimethylbenzimidazole phospho-D-ribosyltransferase (rxn02897): Nicotinate ribonucleotide + Dimethylbenzimidazole <=> H+ + Niacin + alpha-Ribazole 5'-phosphate. EC 2.4.2.21
40. R04594 (rxn03150): H2O + alpha-Ribazole 5'-phosphate => Phosphate + alpha-Ribazole. EC 3.1.3.73; dG'0 -3.3 +/- 1.5 kcal/mol (dGPredictor)
41. R05223 (rxn03538): alpha-Ribazole + Adenosylcobinamide-GDP <=> 2 H+ + GMP + Calomide. EC 2.7.8.26
42. S-Adenosyl-L-methionine:1-precorrin-6Y C5,15-methyltransferase (C-12-decarboxylating) (rxn03491): 2 S-Adenosyl-L-methionine + Precorrin 6B <=> CO2 + 2 S-Adenosyl-homocysteine + 2 H+ + Precorrin 8. EC 2.1.1.132
43. Precorrin 8X 11,12-methylmutase (rxn03512): 2 H+ + Precorrin 8 <=> Hydrogenobyrinate. EC 5.4.1.2, 5.4.99.61
44. R05224 (rxn06887): 2 H2O + 2 ATP + 2 L-Glutamine + Hydrogenobyrinate <=> 2 ADP + 2 Phosphate + 2 L-Glutamate + 2 H+ + Hydrogenobyrinate diamide. EC 6.3.5.9
45. hydrogenobyrinic-acid-a,c-diamide:cobalt cobalt-ligase (ADP-forming) (rxn03542): H2O + ATP + Co2+ + Hydrogenobyrinate diamide <=> ADP + Phosphate + 2 H+ + Cob(II)yrinate diamide. EC 6.6.1.2
46. cob(II)yrinic acid-a,c-diamide:FMN oxidoreductase (rxn11650): FMNH2 + 2 Cob(II)yrinate diamide => FMN + 3 H+ + 2 Cob(I)yrinate diamide. EC 1.16.8.1; dG'0 -20.2 +/- 2.1 kcal/mol (dGPredictor)
47. ATP:cob(I)yrinic acid-a,c-diamide Cobeta-adenosyltransferase (rxn03535): ATP + 2 H+ + Cob(I)yrinate diamide <=> Triphosphate + Adenosyl cobyrinate diamide. EC 2.5.1.17
48. R05225 (rxn03540): 4 H2O + 4 ATP + 4 L-Glutamine + Adenosyl cobyrinate diamide => 4 ADP + 4 Phosphate + 4 L-Glutamate + 6 H+ + Adenosylcobyric acid. EC 6.3.5.10
49. adenosylcobinamide amidohydrolase (rxn03541): 1-Aminopropan-2-ol + Adenosylcobyric acid <=> H2O + Adenosyl cobinamide. EC 3.5.1.90
50. R05221 (rxn03536): ATP + Adenosyl cobinamide <=> ADP + H+ + Adenosyl cobinamide phosphate. EC 2.7.1.156
51. R05222 (rxn03537): GTP + H+ + Adenosyl cobinamide phosphate <=> PPi + Adenosylcobinamide-GDP. EC 2.7.7.62
52. precorrin-6Y:NADP+ oxidoreductase (rxn03492): NADP + Precorrin 6B <=> NADPH + H+ + Precorrin 6A. EC 1.3.1.54
53. R05809 (rxn04047): S-Adenosyl-homocysteine + H+ + Cobalt-precorrin 4 => S-Adenosyl-L-methionine + Cobalt-precorrin 3. EC 2.1.1.131
54. cobalt-precorrin-4 methyltransferase (rxn04048): S-Adenosyl-L-methionine + H+ + Cobalt-precorrin 4 <=> S-Adenosyl-homocysteine + Cobalt-precorrin 5. EC 2.1.1.133
55. cobalt-precorrin 5A acylhydrolase (rxn07586): H2O + Cobalt-precorrin 5 <=> Acetaldehyde + Cobalt-precorrin 5B. EC 3.7.1.12
56. S-adenosyl-L-methionine:cobalt-precorrin-5B (C1)-methyltransferase (rxn07587): S-Adenosyl-L-methionine + Cobalt-precorrin 5B <=> S-Adenosyl-homocysteine + 2 H+ + Cobalt-precorrin 6. EC 2.1.1.195
57. R05812 (rxn04050): NADPH + 2 H+ + Cobalt-precorrin 6 <=> NADP + Cobalt-precorrin 6B. EC 1.3.1.54
58. S-adenosyl-L-methionine:cobalt-precorrin-6B C15-methyltransferase (C12-decarboxylating) (rxn39859): S-Adenosyl-L-methionine + Cobalt-precorrin 6B <=> CO2 + S-Adenosyl-homocysteine + H+ + Cobalt-precorrin 7. EC 2.1.1.196
59. R07774 (rxn07588): S-Adenosyl-homocysteine + H+ + Cobalt-precorrin 7 => S-Adenosyl-L-methionine + Cobalt-precorrin 6B. EC 2.1.1.-, 2.1.1.132
60. R06255 (rxn04149): O2 + 2 L-Urobilinogen => 2 H2O + 2 L-Urobilin
61. R06257 (rxn04151): L-Urobilinogen => 4 H+ + Urobilinogen
62. R06287 (rxn04163): Divinylchlorophyll a => Divinyl chlorophyllide a
63. chlorophyllide-a:NADP+ oxidoreductase (rxn04159): NADPH + H+ + Divinyl chlorophyllide a <=> NADP + Chlorophyllide. EC 1.3.1.75
64. Chlorophyllide-a:NADP+ 7,8-oxidoreductase (rxn02716): NADP + Chlorophyllide <=> NADPH + H+ + Protochlorophyllide. EC 1.3.1.33
65. ATP-dependent ferredoxin:protochlorophyllide-a 7,8-oxidoreductase (rxn04160): H2O + ATP + H+ + Protochlorophyllide <=> ADP + Phosphate + Chlorophyllide. EC 1.18.-.-, 1.3.7.7
66. R04795 (rxn03280): Chlorophyllide + Phytyl diphosphate <=> PPi + Mg + Bacterio-pheophytins
67. Magnesium-protoporphyrin IX chelatase (rxn02733): H2O + ATP + Mg + Protoporphyrin <=> ADP + Phosphate + 3 H+ + Mg-protoporphyrin IX. EC 6.6.1.1
68. S-adenosyl-L-methionine:magnesium-protoporphyrin-IX O-methyltransferase (rxn02959): S-Adenosyl-L-methionine + Mg-protoporphyrin IX <=> S-Adenosyl-homocysteine + Mg-Protoporphyrin IX 13-monomethyl ester. EC 2.1.1.11
69. magnesium-protoporphyrin-IX 13-monomethyl ester,NADPH:oxygen oxidoreductase (hydroxylating) (rxn04152): NADPH + O2 + H+ + Mg-Protoporphyrin IX 13-monomethyl ester => H2O + NADP + 13(1)-Hydroxy-Mg-protoporphyrin IX 13-monomethyl ester. EC 1.14.13.81
70. magnesium-protoporphyrin-IX 13-monomethyl ester,NADPH:oxygen oxidoreductase (hydroxylating) (rxn04153): NADPH + O2 + H+ + 13(1)-Hydroxy-Mg-protoporphyrin IX 13-monomethyl ester => 2 H2O + NADP + 13(1)-Oxo-Mg-protoporphyrin IX 13-monomethyl ester. EC 1.14.13.81
71. magnesium-protoporphyrin-IX 13-monomethyl ester,NADPH:oxygen oxidoreductase (hydroxylating) (rxn04154): NADPH + O2 + H+ + 13(1)-Oxo-Mg-protoporphyrin IX 13-monomethyl ester => 2 H2O + NADP + Divinylprotochlorophyllide. EC 1.14.13.81
72. R06271 (rxn04158): 2 H+ + Divinylprotochlorophyllide <=> Protochlorophyllide
73. R06288 (rxn04164): 3 H+ + Divinylchlorophyll a <=> Chlorophyll a
74. chlorophyll chlorophyllidohydrolase (rxn03895): H2O + Chlorophyll a <=> 2 H+ + Phytol + Chlorophyllide. EC 3.1.1.14
75. chlorophyllide-a:phytyl-diphosphate phytyltransferase (rxn04161): 2 H+ + Chlorophyllide + Phytyl diphosphate <=> PPi + Chlorophyll a. EC 2.5.1.62
76. chlorophyll-a magnesium-lyase (pheophytin-a-forming) (rxn14340): H+ + Chlorophyll a <=> Mg + Pheophytins
77. ATP:L-threonine O-phosphotransferase (rxn04386): ATP + L-Threonine <=> ADP + H+ + L-Threonine phosphate. EC 2.7.1.-, 2.7.1.177; dG'0 1.1 +/- 0.7 kcal/mol (eQuilibrator)
78. L-threonine-O-3-phosphate carboxy-lyase (rxn04385): H+ + L-Threonine phosphate => CO2 + (R)-1-Aminopropan-2-yl phosphate. EC 4.1.1.81; dG'0 -3.1 +/- 1.1 kcal/mol (Group contribution)
79. adenosylcobyric acid:(R)-1-aminopropan-2-yl phosphate ligase (rxn04384): ATP + (R)-1-Aminopropan-2-yl phosphate + Adenosylcobyric acid <=> ADP + Phosphate + H+ + Adenosyl cobinamide phosphate. EC 6.3.1.10
80. ATP:cobinamide Cobeta-adenosyltransferase (rxn05029): ATP + H+ + Cobinamide => Triphosphate + Adenosyl cobinamide. EC 2.5.1.17
81. R06558 (rxn04413): GTP + Adenosyl cobinamide <=> GDP + H+ + Adenosyl cobinamide phosphate. EC 2.7.1.156
82. Cytochrome c apocytochrome-c-lyase (rxn06171): Cytochrome c <=> Heme + H+ + Apocytochrome c. EC 4.4.1.17
83. protoheme IX farnesyltransferase (rxn05120): H2O + Heme + Farnesyldiphosphate <=> PPi + hemeO. EC 2.5.1.-
84. R07412 (rxn05121): hemeO <=> hemeA
85. R03682 (rxn06454): O2 + Hemoglobin <=> Oxyhemoglobin
86. Hemoglobin:oxygen oxidoreductase (alpha-methylene-oxydizing, hydroxylating) (rxn06455): 3 O2 + FADH2 + Hemoglobin <=> 3 H2O + FAD + CO + Biliverdin + Fe+3 + Globin. EC 1.14.99.3
87. R03684 (rxn06456): Hemoglobin <=> Heme + Globin
88. R00312 (rxn05809): Heme <=> Cytochrome a
89. Transferrin[Fe(II)]2:NAD+ oxidoreductase (rxn06598): NAD + Transferrin[Fe(II)]2 <=> NADH + H+ + Transferrin[Fe(III)]2. EC 1.16.1.2
90. R04977 (rxn06828): Myoglobin <=> Heme + Globin
91. R00313 (rxn05810): Heme <=> Catalase
92. 7(1)-hydroxychlorophyll-a:NAD+ oxidoreductase (rxn15939): NAD + 7(1)-Hydroxychlorophyll a <=> NADH + H+ + Chlorophyll b. EC 1.1.1.294
93. chlorophyll chlorophyllidohydrolase (rxn15938): H2O + Chlorophyll b <=> H+ + Phytol + Chlorophyllide b. EC 3.1.1.14
94. chlorophyllide-b:phytyl-diphosphate phytyltransferase (rxn15937): H+ + Phytyl diphosphate + Chlorophyllide b <=> PPi + Chlorophyll b. EC 2.5.1.-, 2.5.1.62
95. 7(1)-hydroxychlorophyll-a:NADP+ oxidoreductase (rxn15940): NADP + 7(1)-Hydroxychlorophyll a <=> NADPH + H+ + Chlorophyll b. EC 1.1.1.294
96. cobalt-precorrin-4 methyltransferase (rxn39512): S-Adenosyl-L-methionine + H+ + Cobalt-precorrin 4 <=> S-Adenosyl-homocysteine + Cobalt-precorrin 5A. EC 2.1.1.271
97. cobalt-precorrin 5A acylhydrolase (rxn39858): H2O + Cobalt-precorrin 5A <=> Acetaldehyde + Cobalt-precorrin 5B. EC 3.7.1.12
98. protoheme ferro-lyase (protoporphyrin-forming) (rxn00224): Protoporphyrin + Fe+2 <=> Heme + 2 H+. EC 4.99.1.1
99. R00314 (rxn05811): Heme <=> Peroxidase
100. 5-Aminolevulinate:pyruvate aminotransferase (rxn01628): Pyruvate + 5-Aminolevulinate <=> L-Alanine + 4,5-Dioxopentanoate. EC 2.6.1.43; dG'0 0.0 +/- 0.5 kcal/mol (eQuilibrator)
101. (S)-4-Amino-5-oxopentanoate 4,5-aminomutase (rxn01629): 5-Aminolevulinate <=> L-Glutamate1-semialdehyde. EC 5.4.3.8; dG'0 1.6 +/- 0.2 kcal/mol (eQuilibrator)
102. R03166 (rxn02265): Hydroxymethylbilane <=> H2O + UroporphyrinogenI
103. Uroporphyrinogen I carboxy-lyase (rxn03384): 4 H+ + UroporphyrinogenI => 4 CO2 + CoproporphyrinogenI. EC 4.1.1.37
104. R04973 (rxn06827): CoproporphyrinogenI + A <=> 6 H+ + Coproporphyrin I + AH2
105. ATP-dependent acceptor:chlorophyllide-a 7,8-oxidoreductase (rxn39928): H2O + ATP + Chlorophyllide + AH2 <=> ADP + Phosphate + A + 3-Vinylbacteriochlorophyllide a. EC 1.3.99.35
106. R04178 (rxn11593): CoproporphyrinogenIII + 3 A <=> Coproporphyrin III + 3 AH2
107. Uroporphyrinogen-III carboxy-lyase (rxn02288): 4 H+ + UroporphyrinogenIII => 4 CO2 + CoproporphyrinogenIII. EC 4.1.1.37
108. Coproporphyrinogen:oxygen oxidoreductase(decarboxylating) (rxn02303): O2 + 2 H+ + CoproporphyrinogenIII => 2 H2O + 2 CO2 + ProtoporphyrinogenIX. EC 1.3.3.3
109. protoporphyrinogen-IX:oxygen oxidoreductase (rxn02304): 3 O2 + 2 ProtoporphyrinogenIX <=> 6 H2O + 2 Protoporphyrin. EC 1.3.3.4
110. R05814 (rxn04052): H+ + Cobalt-precorrin 8 <=> Cobyrinate. EC 5.4.1.2, 5.4.99.60
111. cobyrinate:L-glutamine amido-ligase (ADP-forming) (rxn06979): 2 H2O + 2 ATP + 2 L-Glutamine + Cobyrinate <=> 2 ADP + 2 Phosphate + 2 L-Glutamate + 2 H+ + Cob(II)yrinate diamide. EC 6.3.5.11
112. L-glutamate:tRNA(Glu) ligase (AMP-forming) (rxn06937): ATP + L-Glutamate + tRNA-Glu <=> PPi + AMP + H+ + L-Glutamyl-tRNA-Glu. EC 6.1.1.17, 6.1.1.24
113. L-glutamate-semialdehyde: NADP+ oxidoreductase(L-glutamyl-tRNA(Glu)-forming) (rxn06591): NADPH + H+ + L-Glutamyl-tRNA-Glu <=> NADP + L-Glutamate1-semialdehyde + tRNA-Glu. EC 1.2.1.70
114. chlorophyllide-a:NADP+ 7,8-oxidoreductase (rxn04162): NADP + Divinyl chlorophyllide a <=> NADPH + H+ + Divinylprotochlorophyllide. EC 1.3.1.33
115. chlorophyllide-a:NADP+ oxidoreductase (rxn04705): NADPH + H+ + Divinylprotochlorophyllide <=> NADP + Protochlorophyllide. EC 1.3.1.75
116. coproporphyrinogen-III:S-adenosyl-L-methionine oxidoreductase(decarboxylating) (rxn04704): 2 S-Adenosyl-L-methionine + CoproporphyrinogenIII <=> 2 CO2 + 2 L-Methionine + ProtoporphyrinogenIX + 2 5'-Deoxyadenosine. EC 1.3.98.3, 1.3.99.22
117. protoporphyrinogen IX:menaquinone oxidoreductase (rxn16331): ProtoporphyrinogenIX + 3 mql7 <=> Protoporphyrin + 3 Menaquinol. EC 1.3.5.3
118. adenosylcobyric acid:(R)-1-aminopropan-2-ol ligase (ADP-forming) (rxn05054): ATP + 1-Aminopropan-2-ol + Adenosylcobyric acid <=> ADP + Phosphate + H+ + Adenosyl cobinamide. EC 6.3.1.10
119. S-adenosyl-L-methionine:precorrin-7 C15-methyltransferase (C-12-decarboxylating) (rxn07589): S-Adenosyl-L-methionine + Cobalt-precorrin 7 => CO2 + S-Adenosyl-homocysteine + Cobalt-precorrin 8. EC 2.1.1.196
120. R06268 (rxn11665): H2O + Mg-Protoporphyrin IX 13-monomethyl ester + A <=> 13(1)-Hydroxy-Mg-protoporphyrin IX 13-monomethyl ester + AH2
121. R06269 (rxn11666): 13(1)-Hydroxy-Mg-protoporphyrin IX 13-monomethyl ester + A <=> 13(1)-Oxo-Mg-protoporphyrin IX 13-monomethyl ester + AH2
122. R06270 (rxn11667): 13(1)-Oxo-Mg-protoporphyrin IX 13-monomethyl ester + A <=> Divinylprotochlorophyllide + AH2
123. chlorophyllide-a,NADPH:oxygen 7(1)-oxidoreductase (hydroxylating) (rxn11737): NADPH + O2 + H+ + Chlorophyllide => H2O + NADP + 7-Hydroxychlorophyllide a. EC 1.13.12.14, 1.14.13.122
124. 7(1)-hydroxychlorophyllide-a,NADPH:oxygen 7(1)-oxidoreductase (rxn11738): NADPH + O2 + H+ + 7-Hydroxychlorophyllide a => 2 H2O + NADP + Chlorophyllide b. EC 1.13.12.14, 1.14.13.122
125. (3Z)-phytochromobilin:ferredoxin oxidoreductase (rxn11991): (3Z)-Phytochromobilin + 2 Oxidizedferredoxin <=> 2 H+ + Biliverdin + 2 Reducedferredoxin. EC 1.3.7.4
126. 3-vinylbacteriochlorophyllide-a:ferredoxin oxidoreductase (rxn15923): 2 H+ + Chlorophyllide + Reducedferredoxin <=> Oxidizedferredoxin + 3-Vinylbacteriochlorophyllide a
127. ATP-dependent ferredoxin:protochlorophyllide-a 7,8-oxidoreductase (rxn39679): 2 ADP + 2 Phosphate + Chlorophyllide + Oxidizedferredoxin <=> 2 H2O + 2 ATP + Protochlorophyllide + Reducedferredoxin
128. 3-hydroxyethylbacteriochlorophyllide-a:ferredoxin oxidoreductase (rxn15930): 3 H+ + Reducedferredoxin + 3-Hydroxyethylchlorophyllide a <=> Oxidizedferredoxin + 3-Hydroxyethylbacteriochlorophyllide a
129. 3-hydroxyethylbacteriochlorophyllide-a hydro-lyase (3-vinylbacteriochlorophyllide-a-forming) (rxn15924): 3-Hydroxyethylbacteriochlorophyllide a => H2O + H+ + 3-Vinylbacteriochlorophyllide a. EC 4.2.1.-
130. pheophorbide-a hydrolase (decarboxylating) (rxn13971): H2O + Pheophorbide a => CO2 + Methanol + Pyropheophorbide a. EC 3.1.1.82
131. 7(1)-hydroxychlorophyllide-a:NAD+ oxidoreductase (rxn14031): NAD + 7-Hydroxychlorophyllide a <=> NADH + H+ + Chlorophyllide b. EC 1.1.1.294
132. pheophorbide-a,NADPH:oxygen oxidoreductase (biladiene-forming) (rxn14170): NADPH + O2 + 2 H+ + Pheophorbide a <=> NADP + Red chlorophyll catabolite. EC 1.14.12.20
133. primary fluorescent chlorophyll catabolite:NADP+ oxidoreductase (rxn15900): NADPH + Red chlorophyll catabolite => NADP + Primary fluorescent chlorophyll catabolite. EC 1.3.1.80
134. 7(1)-hydroxychlorophyllide-a:NADP+ oxidoreductase (rxn14224): NADP + 7-Hydroxychlorophyllide a <=> NADPH + H+ + Chlorophyllide b. EC 1.1.1.294
135. chlorophyllide magnesium-lyase (pheophorbide-forming) (rxn15901): 2 H+ + Chlorophyllide <=> Mg + Pheophorbide a. EC 4.99.1.10
136. R09055 (rxn15925): 3-Hydroxyethylbacteriochlorophyllide a <=> 2 H+ + Bacteriochlorophyllide a. EC 1.-.-.-
137. R09056 (rxn15926): Bacteriochlorophyllide a <=> 3 H+ + Bacteriochlorophyllide b
138. R09057 (rxn15927): 3 NADPH + 4 H+ + Geranylgeranyl diphosphate + Bacteriochlorophyllide b <=> 3 NADP + PPi + Bacterio-chlorophyll b
139. R09058 (rxn15928): 3 NADPH + 3 H+ + Geranylgeranyl diphosphate + Bacteriochlorophyllide a <=> 3 NADP + PPi + Bacterio-chlorophyll a
140. 3-hydroxyethylchlorophyllide-a hydro-lyase (chlorophyllide-a-forming) (rxn15929): H2O + Chlorophyllide <=> 3-Hydroxyethylchlorophyllide a. EC 4.2.1.-, 4.2.1.165
141. R09061 (rxn15931): Chlorophyllide <=> 3-Vinylbacteriochlorophyllide d
142. R09062 (rxn15932): H2O + S-Adenosyl-L-methionine + 3-Vinylbacteriochlorophyllide d <=> S-Adenosyl-homocysteine + Bacteriochlorophyllide d
143. S-adenosyl-L-methionine:bacteriochlorophyllide-d C20-methyltransferase (rxn15933): S-Adenosyl-L-methionine + Bacteriochlorophyllide d <=> S-Adenosyl-homocysteine + H+ + Bacteriochlorophyllide c. EC 2.1.1.-
144. trans,trans-farnesyl-diphosphate:bacteriochlorophyllide-c farnesyltransferase (rxn15934): H+ + Farnesyldiphosphate + Bacteriochlorophyllide c <=> PPi + Bacteriochlorophyll c. EC 2.5.1.-
145. trans,trans-farnesyl-diphosphate:bacteriochlorophyllide-d farnesyltransferase (rxn15935): H+ + Farnesyldiphosphate + Bacteriochlorophyllide d <=> PPi + Bacteriochlorophyll d. EC 2.5.1.-
146. R09066 (rxn15936): Chlorophyllide => 7-Hydroxychlorophyllide a
147. 7(1)-hydroxychlorophyll a:ferredoxin oxidoreductase (rxn15941): 3 H+ + 2 Reducedferredoxin + 7(1)-Hydroxychlorophyll a <=> H2O + Chlorophyll a + 2 Oxidizedferredoxin. EC 1.17.7.2
148. protoporphyrinogen oxidase (rxn20627): 3 O2 + ProtoporphyrinogenIX <=> 3 H2O2 + Protoporphyrin. EC 1.3.3.4
149. cobalt-precorrin-6B:NAD+ oxidoreductase (rxn39513): NADH + 2 H+ + Cobalt-precorrin 6 <=> NAD + Cobalt-precorrin 6B. EC 1.3.1.106
150. S-adenosyl-L-methionine:cobalt-precorrin-7 C5-methyltransferase (rxn39860): S-Adenosyl-L-methionine + Cobalt-precorrin 7 <=> S-Adenosyl-homocysteine + Cobalt-precorrin 8. EC 2.1.1.289